MetaCyc pathway: sucrose biosynthesis III

6 reactions in ModelSEED biochemistry, ordered through shared intermediates.

1. rxn02380 | beta-D-Glucose 6-phosphate ketol-isomerase | beta-D-Glucose 6-phosphate <=> D-fructose-6-phosphate | EC 5.3.1.9; dG'0 0.7 +/- 0.3 kcal/mol (openTECR)
2. rxn20522 | glucose-6-phosphate isomerase | beta-D-Glucose 6-phosphate <=> beta-D-Fructose 6-phosphate | EC 5.3.1.9; dG'0 0.7 +/- 0.3 kcal/mol (openTECR)
3. rxn15062 | UDP-glucose:D-fructose-6-phosphate 2-alpha-D-glucosyltransferase | UDP-glucose + beta-D-Fructose 6-phosphate <=> UDP + H+ + 6-Phosphosucrose | EC 2.4.1.14; dG'0 1.1 +/- 0.7 kcal/mol (eQuilibrator)
4. rxn00578 | sucrose-6F-phosphate phosphohydrolase | H2O + 6-Phosphosucrose => Phosphate + Sucrose | EC 3.1.3.24; dG'0 -3.3 +/- 1.5 kcal/mol (dGPredictor)
5. rxn33838 | Glucose 6 Phosphate Isomerase | D-glucose-6-phosphate <=> beta-D-Fructose 6-phosphate | EC 5.3.1.9; dG'0 0.7 +/- 0.3 kcal/mol (openTECR)
6. rxn27254 | uridine diphosphoglucose-fructose phosphate glucosyltransferase | beta-D-Fructose 6-phosphate + UDP-GLUCOSE <=> UDP + H+ + 6-Phosphosucrose | EC 2.4.1.14; dG'0 0.5 +/- 0.5 kcal/mol (eQuilibrator)

Classes: Sucrose Biosynthesis; Sugar Biosynthesis; Carbohydrate Biosynthesis

Contained in: sucrose biosynthesis I (from photosynthesis); sucrose biosynthesis II

Contains: D-sorbitol biosynthesis I